Lithium Chloride
Strongylocentrotus purpuratus, Comparative Toxicogenomics Database, MeSH D018021

Lithium Chloride results in increased expression of mRNA:
- DELTA, ENDO16, EVE, FOXA, GATAE, HE, HOX11/13B, LEFTY1, NODAL, PAX2, PMAR1, PRDM1, SOX4, SOXB2, SPAN, SPZ12-1, SUH, TBXT, WNT10, WNT16, WNT3, WNT4, WNT5, WNT6, WNT8 (PMID 17506889)

Lithium Chloride results in decreased expression of mRNA:
- CTNNB1, DLX, FOXQ2, GSC, HES1, HMX3, IRXA, NKX2-2, ONECUT, OTX, PAN, PROX1, SFRP1/5, SIX3, SM50, SMAD2, SNAIL, SOXB1, TBX2, TBX6, WNT-A (PMID 17506889)
